EC 3.4.24.86: ADAM 17 endopeptidase (BRENDA) (part 14 of 14)
Reaction: Narrow endopeptidase specificity. Cleaves Pro-Leu-Ala-Gln-Ala-/-Val-Arg-Ser-Ser-Ser in the membrane-bound, 26-kDa form of tumor necrosis factor alpha (TNFalpha). Similarly cleaves other membrane-anchored, cell-surface proteins to 'shed' the extracellular domains

Protein in Cricetulus griseus: Q923X3 (chinese hamster, fragment) [Boeckmann 2003]; studied in [Schantl 2004, Weskamp 2004]; Q6W3F6, Q6W3F7, Q6W3F8 (Q6W3F6: tumor necrosis factor-alpha-converting enzyme mutant variant M2a; Q6W3F6: tumor necrosis factor-alpha-converting enzyme mutant variant M2b; Q6W3F7: tumor necrosis factor-alpha-converting enzyme mutant variant M1; Q6W3F8: tumor necrosis factor-alpha-converting enzyme) [Li 2004]
Natural substrates and products in Cricetulus griseus: p75 neurotrophin receptor + H2O -> ? (critical role of TACE in ectodomain shedding of the p75 neurotrophin receptor) [Weskamp 2004]
Substrates and products in Cricetulus griseus: growth hormone receptor + H2O -> ? (growth hormone receptor/TACE interaction precedes proteolysis and is transient) [Schantl 2004]; p75 neurotrophin receptor + H2O -> ? [Weskamp 2004]
Localisation in Cricetulus griseus: endosome [Schantl 2004]; plasma membrane [Schantl 2004]
Source tissue in Cricetulus griseus: CHO cell (mutated sublines M1 and M2. M1 contains only one expressible TACE allele encoding an M435I point mutation in the catalytic center of the protease, and M2 cells produce two TACE variants with distinct point mutations in the catalytic domain (C22Y) and the cysteine-rich/disintegrin domain (C600Y)) [Li 2004]; CHO cell [Weskamp 2004]
Variants in Cricetulus griseus: C225Y (overexpression of C225 and C600Y TACE by transient transfection largely compensates for maturation defects in the variants but fails to restore TNF-alpha and TGF-alpha release in the shedding-defective CHO cell lines and fibroblasts derived from TACE-null mouse embryos) [Li 2004]; C600Y (overexpression of C225 and C600Y TACE by transient transfection largely compensates for maturation defects in the variants but fails to restore TNF-alpha and TGF-alpha release in the shedding-defective CHO cell lines and fibroblasts derived from TACE-null mouse embryos) [Li 2004]
Names used in Cricetulus griseus: TACE [Schantl 2004]; tumor necrosis factor-alpha-converting enzyme [Schantl 2004]

Protein in Chlorocebus aethiops: african green monkey, COS-7, an SV40 transformed kidney cell line [Schloendorff 2000, Parkin 2002]
Substrates and products in Chlorocebus aethiops: transforming growth factor alpha + H2O -> ? [Schloendorff 2000, Parkin 2002]
Inhibitors (-) in Chlorocebus aethiops: 1,10-phenanthroline [Schloendorff 2000]; BB 94 [Schloendorff 2000]; EndoH (full-length TACE is sensitive to EndoH, mature TACE is resistant) [Schloendorff 2000]; Hydroxamate [Schloendorff 2000, Parkin 2002]
Localisation in Chlorocebus aethiops: cytoplasm (cytoplasmic tail) [Schloendorff 2000]; endoplasmic reticulum [Schloendorff 2000]; Golgi apparatus (proximal Golgi) [Schloendorff 2000]; membrane [Schloendorff 2000]
Source tissue in Chlorocebus aethiops: kidney [Schloendorff 2000, Parkin 2002]
Molecular weight in Chlorocebus aethiops: 80000 Da (migrates as a 80 kDa protein under non-reducing conditions, immunoprecipitation) [Schloendorff 2000]; 120000 Da (full length form of TACE migrates as a 120 kDa protein under reducing conditions, immunoprecipitation) [Schloendorff 2000]; 160000 Da (identified with prodomain antibody in COS-7 membrane preparations) [Schloendorff 2000]

Protein in Bos taurus: studied in [Sayasith 2015]
Expression in Bos taurus: up-regulated (enzyme levels of mRNA are markedly and transiently increased 6-12 h post-human chorionic gonadotropin, and return to low baseline levels at 24 h post-human chorionic gonadotropin in granulosa and theca interna cells of preovulatory follicles. Forskolin stimulation induces a pattern of enzyme mRNA up-regulation in vitro) [Sayasith 2015]
Source tissue in Bos taurus: granulosa cell (granulosa cells of bovine preovulatory follicles) [Sayasith 2015]
Names used in Bos taurus: a disintegrin and metalloprotease-17 [Sayasith 2015]; ADAM17 [Sayasith 2015]; TNF-alpha converting enzyme [Sayasith 2015]

Protein in Mus musculus EC-4: wild-type EC-4 [Reddy 2000]
Substrates and products in Mus musculus EC-4: p55 TNFR1 + H2O -> ? [Reddy 2000]; p75 tumour necrosis factor receptor + H2O -> ? (shedding) [Reddy 2000]; proTNF-alpha + H2O -> soluble TNF-alpha [Reddy 2000]; transforming growth factor alpha + H2O -> ? [Reddy 2000]

Protein in Mus musculus C3H/HEN: studied in [Moss 1999]
Substrates and products in Mus musculus C3H/HEN: proTNF-alpha + H2O -> soluble TNF-alpha [Moss 1999]; transforming growth factor alpha + H2O -> ? [Moss 1999]

Protein in Oryctolagus cuniculus: rabbit [Zhang 2000]
Substrates and products in Oryctolagus cuniculus: transforming growth factor alpha + H2O -> ? [Zhang 2000]

Protein in Rattus norvegicus Lewis: studied in [Rabinowitz 2001]
Substrates and products in Rattus norvegicus Lewis: transforming growth factor alpha + H2O -> ? [Rabinowitz 2001]

References:
[Boeckmann 2003] Boeckmann, B.; Bairoch, A.; Apweiler, R.; Blatter, M.C.; Estreicher, A.; Gasteiger, E.; Martin M.J.; Michoud, K.; O'Donovan, C.; Phan, I.; Pilbout, S.; Schneider, M. The SWISS-PROT protein knowledgebase and its supplement TrEMBL (2003), Nucleic Acids Res., 31, 365-370.
[Moss 1999] Moss, M.; Becherer, J.D.; Milla, M.; Pahel, G.; Lambert, M.; Andrews, R.; Frye, S.; Haffner, C.; Cowan, D.; Maloney, P.; Dixon, E.P.; Jansen, M.; Vitek, M.P.; Mitchell, J.; Leesnitzer, T.; Warner, J.; Conway, J.; Bickett, D.M.; Bird, M.; Priest, R.; Reinhard, J.; Lin, P. TNF.alpha. converting enzyme (1999), Metalloproteinases as targets for anti-inflammatory drugs, (Bottomley, K. M. K; Bradshaw, D. ; Nixon, J. S. eds. ), , 187-203.
[Reddy 2000] Reddy, P.; Slack, J.L.; Davis, R.; Cerretti, D.P.; Kozlosky, C.J.; Blanton, R.A.; Shows, D.; Peschon, J.J.; Black, R.A. Functional analysis of the domain structure of tumor necrosis factor-alpha converting enzyme (2000), J. Biol. Chem., 275, 14608-14614.
[Schloendorff 2000] Schloendorff, J.; Becherer, J.D.; Blobel, C.P. Intracellular maturation and localization of the tumor necrosis factor alpha convertase (TACE) (2000), Biochem. J., 347, 131-138.
[Zhang 2000] Zhang, Y.; Jiang, J.; Black, R.A.; Baumann, G.; Frank, S.J. Tumor necrosis factor-alpha converting enzyme (TACE) is a growth hormone binding protein (GHBP) sheddase: the metalloprotease TACE/ADAM-17 is critical for (PMA-induced) GH receptor proteolysis and GHBP generation (2000), Endocrinology, 141, 4342-4348.
[Rabinowitz 2001] Rabinowitz, M.H.; Andrews, R.C.; Becherer, J.D.; Bickett, D.M.; Bubacz, D.G.; Conway, J.G.; Cowan, D.J.; Gaul, M.; Glennon, K.; Lambert, M.H.; Leesnitzer, M.A.; McDougald, D.L.; Moss, M.L.; Musso, D.L.; Rizzolio, M.C. Design of selective and soluble inhibitors of tumor necrosis factor-alpha converting enzyme (TACE) (2001), J. Med. Chem., 44, 4252-4267.
[Parkin 2002] Parkin, E.T.; Trew, A.; Christie, G.; Faller, A.; Mayer, R.; Turner, A.J.; Hooper, N.M. Structure-activity relationship of hydroxamate-based inhibitors on the secretases that cleave the amyloid precursor protein, angiotensin converting enzyme, CD23, and pro-tumor necrosis factor-alpha (2002), Biochemistry, 41, 4972-4981.
[Schantl 2004] Schantl, J.A.; Roza, M.; Van Kerkhof, P.; Strous, G.J. The growth hormone receptor interacts with its sheddase, the tumor necrosis factor-alpha-converting enzyme (TACE) (2004), Biochem. J., 377, 379-384.
[Li 2004] Li, X.; Fan, H. Loss of ectodomain shedding due to mutations in the metalloprotease and cysteine-rich/disintegrin domains of the tumor necrosis factor-alpha cnverting enzyme (TACE) (2004), J. Biol. Chem., 279, 27365-27375.
[Weskamp 2004] Weskamp, G.; Schloendorff, J.; Lum, L.; Becherer, J.D.; Kim, T.; Saftig, P.; Hartmann, D.; Murphy, G.; Blobel, C.P. Evidence for a critical role of the tumor necrosis factor a convertase (TACE) in ectodomain shedding of the p75 neurotrophin receptor (p75NTR) (2004), J. Biol. Chem., 279, 4241-4249.
[Sayasith 2015] Sayasith, K.; Sirois, J. Molecular characterization of a disintegrin and metalloprotease-17 (ADAM17) in granulosa cells of bovine preovulatory follicles (2015), Mol. Cell. Endocrinol., 411, 49-57 .